PRDX1 (Homo sapiens): relations recorded in HumanCyc
These relations were computed from reaction records, so a cited paper may support only one of the underlying steps.

PRDX1 catalyses a step that follows the step catalysed by ACOX1 [PMID 17458872]; ACOX2 [PMID 8387517]; ACOX3; AOC1 [PMID 8144586]; AOC2 [PMID 19588076]; AOC3 [PMID 8920635, 19588076]; AOX1 [PMID 43154, 10514471, 11050152, 12161445, 12714747, 14709625 and 4 more]; BZW1; CYBB; DAO [PMID 16616139]; DUOX1; DUOX2; ERO1A [PMID 11707280]; ERO1B [PMID 11707280]; GFER; HAO1; HAO2; IL4I1; LOX; LOXL1; LOXL2; LOXL3 [PMID 28065600]; LOXL4; MAOA [PMID 2764901, 3996536, 4156831, 4398930, 6408492, 8211186 and 9 more]; MAOB [PMID 3996536, 4016087, 4156831, 6788990, 10514471, 11134050 and 6 more].
PRDX1 catalyses a step that follows the step catalysed by NOX1; NOX3; NOX4 [PMID 10514471, 12161445, 12714747, 15105503, 17519234, 18192505 and 6 more]; NOX5; PAOX; PCYOX1; PIPOX [PMID 10642506, 10772957]; PNPO [PMID 10514471, 12161445, 12714747, 12824491, 15105503, 15182361 and 2 more]; PPOX [PMID 8771201]; QSOX1; QSOX2; RNLS [PMID 25531177]; SMOX [PMID 12141946, 12727196]; SOD1 [PMID 1904126, 2853161, 3532102, 5389100, 7021796, 9849904 and 7 more]; SOD2 [PMID 10334867]; SOD3 [PMID 16087389]; SUOX [PMID 956383]; XDH [PMID 6094556, 8670112, 10514471, 12161445, 12714747, 15105503 and 4 more].
PRDX1 controls consumption of hydrogen peroxide [PMID 10514471, 17519234, 21385867]; phenolic donor.
PRDX1 controls production of phenolic radical donor.